LIN9
Organism: Homo sapiens

Complexes listed under this subunit:
- MYBL2 x2, LIN52 x2, LIN9 x2 [PDB; PDB:6c48]
- LIN9-BMYB complex: MYBL2, LIN9 [CORUM, Compleat; PMID 17098733]